Transcriptional Changes in the Developing Rice Seeds Under Salt Stress Suggest Targets for Manipulating Seed Quality
Transcriptional Changes in the Developing Rice Seeds Under Salt Stress Suggest Targets for Manipulating Seed Quality. Choonseok Lee, et al. Front Plant Sci. 2021;12:748273. PMC8606889, F3

Biosynthetic pathway of abscisic acid (ABA) in the developing seeds of Samgwang grown on reclaimed land (RL) and verification of upregulated genes through qRT-PCR. ↑ indicates upregulation. The Log2FC (FC, fold change) expresses the Log2 value of a ratio of expression value of RL to that of normal land (NL; RL/NL), which was generated by RNA-seq and qRT-PCR, respectively, from the developing seeds of Samgwang. The significant difference for each dataset was determined by t-test.
